Organism: Brucella suis biovar 1 (strain 1330)

Member: Elongation factor P, gene efp (BR1710), UniProt Q8FYZ5
  Location: Cytoplasm
  Function: Involved in peptide bond synthesis. Stimulates efficient translation and peptide-bond synthesis on native or reconstituted 70S ribosomes in vitro. Probably functions indirectly by altering the affinity of the ribosome for aminoacyl-tRNA, thus increasing their reactivity as acceptors for peptidyl transferase.
  Evidence for the pathway: by sequence model

Pathway: polypeptide chain elongation (protein biosynthesis) in Brucella suis biovar 1 (strain 1330).
